Text mining of the figure suggests these Homo sapiens genes: AREG, TNFRSF4, FOXP3, IL2RA, TNFSF4, IL21, IL17A, IL13, IL18, ICOS, CCR4, IL10, IL25, CCL11, CCL24, EPX, RNASE2, IL33, CCL22, CCL2, CCR3, CCL4, CCL17, CCR8, PRG2, ADRB2

Caption: Interaction between the genes differentially expressed in response to HDM. Of the 34 DE genes in HDM-challenged lung tissues (), 33 connected in an interaction network using the Ingenuity®Pathway Analysis tool. Red nodes represent upregulated and green nodes represent downregulated genes. The intensity of color corresponds to the magnitude of fold change in HDM-challenged lungs relative to that in allergen-naïve mice. Solid lines correspond to direct interactions and dotted lines correspond to indirect interactions.
Paper: Biosignature for airway inflammation in a house dust mite-challenged murine model of allergic asthma. Hadeesha Piyadasa, et al. Biol Open. 2016 Feb 15;5(2):112-121. PMC4823983, F5
Pathway figure: Interaction between the genes differentially expressed in response to HDM
